A biochemical reaction

Equation:
ATP + dGMP + L-Aspartate <=> ADP + Orthophosphate + N6-Succino-2-amino-2'-deoxyadenylate

Compounds:
* ATP (C00002, C10H16N5O13P3)
* ADP (C00008, C10H15N5O10P2)
* Orthophosphate (C00009, H3PO4)
* L-Aspartate (C00049, C4H7NO4)
* dGMP (C00362, C10H14N5O7P)
* N6-Succino-2-amino-2'-deoxyadenylate (C22395, C14H19N6O10P)

Pathways:
* Purine metabolism (map00230)

Name of this reaction: dGMP:L-aspartate ligase (ADP-forming)
KEGG reaction R12786

Enzymes:
* 2-amino-2'-deoxyadenylo-succinate synthase (EC 6.3.4.25)

Orthologs:
* 2-amino-2'-deoxyadenylo-succinate synthase (purZ, K24972)
